Reaction: (2E,11Z,14Z)-eicosatrienoyl-CoA + H2O = H(+) + CoA + Trans,Cis,Cis-2,11,14-Eicosatrienoic Acid
Mass and charge balanced.
Compounds:
- (2E,11Z,14Z)-eicosatrienoyl-CoA (MNXM145821; chebi:76409), C41H64N7O17P3S, charge -4, SMILES CCCCC/C=C\C/C=C\CCCCCCC/C=C/C(=O)SCCNC(=O)CCNC(=O)[C@H](O)C(C)(C)COP(=O)([O-])OP(=O)([O-])OC[C@H]1O[C@@H](N2C=NC3=C2N=CN=C3N)[C@H](O)[C@@H]1OP(=O)([O-])[O-]
- H2O (WATER; mnx:WATER), H2O, charge 0, SMILES [H]O[H]
- H(+) (MNXM1; mnx:PROTON), H, charge 1, SMILES [H+]
- CoA (MNXM727276; chebi:57287), C21H32N7O16P3S, charge -4, SMILES CC(C)(COP(=O)([O-])OP(=O)([O-])OC[C@H]1O[C@@H](N2C=NC3=C2N=CN=C3N)[C@H](O)[C@@H]1OP(=O)([O-])[O-])[C@@H](O)C(=O)NCCC(=O)NCCS
- Trans,Cis,Cis-2,11,14-Eicosatrienoic Acid (MNXM744696; biggM:eic21114tr), C20H33O2, charge -1, SMILES C/C=C/CCCCCCC/C=C/C/C=C/CCCCC(=O)[O-]

The same reaction in each source database:
- BiGG: Coenzyme A + H+ + Trans,Cis,Cis-2,11,14-Eicosatrienoic Acid = H2O H2O + Trans,cis,cis-2,11,14-eicosatrienoyl-CoA
- VMH: Water + trans,cis,cis-2,11,14-eicosatrienoyl-CoA => h + Coenzyme A + Trans,Cis,Cis-2,11,14-Eicosatrienoic Acid

Names: Hydrolysis of Trans, Cis, Cis-2, 11, 14-Eicosatrienoyl Coenzyme A to Trans, Cis, Cis-2, 11, 14-Eicosatrienoic Acid

Source identifiers: BiGG EIC21114TRc, VMH EIC21114TRc
MetaNetX MNXR156164
